SynGO synapse annotation of Rpl10
GO-CAM causal activity model. Organism: Mus musculus.
Rationale: 11/5/2018 Pim rule: NAS_CPLX_1 rationale: Polyribosomes are present in dendritic spines (PMID:12165474, electron microscopy). RL10 is a generally accepted constituent of the ribosome. No functions of RL10 are known independent from the ribosomal complex. Inference to term 'ribosome (GO:0005840)' part_of 'postsynapse (GO:0098794)' is trivial. C_ref CC: PMID:12165474 (dendritic spine head) P_inf CC: SynGO ID #631 P_inf CC additional: - Distler et al.(2014), PMID:25211037, Table S1, prep:synapse Complex membership: RL10 protein is a fixed member of the 60S ribosomal subunit complex. - Shown in crystal structure (PMID:28138070, see Fig.1, name: ul16) - GO annotations to 'structural constituent of ribosome' (ISO and IEA). Experimental description: Briefly adult mouse brains (2-16 months, 20 animals, 10 g wet weight) were homogenized ... p. 915

Annotated activities:
1. activity of Rpl10 [author statement without traceable support: PMID 16452087]
   occurs in: ribosome (part of postsynapse) [PMID 16452087]

Gene products: Rpl10